Candidate Homo sapiens genes, from OCR of the figure and alias matching: CYP1A1, ALDH1A2, CYP26B1

Caption: The mechanism of aerobic exercise combined with canagliflozin therapy against ISO-induced CHFCanagliflozin combined with aerobic exercise therapy modulates protein kinase activity. The combination therapy inhibited the activation of AKT/ERK signaling pathway, thereby improving myocardial fibrosis. Canagliflozin combined with aerobic exercise improved cardiac energy metabolism in CHF rats mainly through the retinol metabolic pathway. The combination significantly upregulated CYP1A1 levels to promote the conversion of retinol to retinoic acid, and it also improved myocardial fibrosis by regulating ALDH1A2 and CYP26B1 to maintain retinoic acid homeostasis. Meanwhile, the combination treatment reduced heart failure by downregulating CYP4A3 and CYP4A8 levels to reduce the production of 20-hydroxyeicosatetraenoic acid
Paper: Canagliflozin combined with aerobic exercise protects against chronic heart failure in rats. Helin Sun, et al. iScience. 2024 Mar 15;27(3). PMC10910240, F7
Pathway figure: Mechanism of aerobic exercise combined with canagliflozin therapy against ISO-induced CHFCanagliflozin combined with aerobic exercise therapy modulates protein kinase activity
